CellML model, repository ModelEngineering/ExplorerSB: Weinstein_2000_AE1

Publication: PMID 10894785

This is the CellML description of the Weinstein 2000 quantitative model of AE1 (Cl/HCO3 exchanger)
renal ion transport kidney medullary collecting duct

Component concentrations
  values: HCO3_int = 1 mM, HCO3_ext = 26 mM, Cl_int = 29 mM, Cl_ext = 114 mM
  d(HCO3_int)/dtime = 1
  d(HCO3_ext)/dtime = 0
  d(Cl_int)/dtime = 0
  d(Cl_ext)/dtime = 0